Caption: Individual myosin kinetic scheme and effects of phosphate and ADP. (A) Individual myosin mechanochemical cycle. (Large circles) Long-lived chemical states; (small circle) short-lived reaction intermediate where ADP has been released and ATP is not yet bound (rigor state). (Arrows) Kinetic transitions; distances in nanometers indicate myosin step lengths for strain-dependent transitions. (B) Increasing [Pi] decreases the main power-stroke unstrained transition rate. (C) Increasing [ADP] reveals the influence of another short-lived reaction intermediate (small solid circle), separating a strain-dependent transition and an [ADP]-inhibited transition step. (D) Increasing [ADP] also inhibits the slow, strain-independent ADP release pathway, which runs in parallel to the main ADP release pathway (dashed arrow).
Paper: Phosphate and ADP Differently Inhibit Coordinated Smooth Muscle Myosin Groups. Lennart Hilbert, et al. Biophys J. 2015 Feb 3;108(3):622-631. PMC4317549, F4
Pathway figure: Individual myosin kinetic scheme and effects of phosphate and ADP
